Resp18 (MGI:MGI:1098222)
GO-CAM causal activity model. Organism: Mus musculus.

Annotated activities:
- Resp18 acts causally upstream of or within in utero embryonic development [PMID 21104147]
- Resp18 has no recorded molecular function [GO_REF:0000015]
Other statements:
- Resp18 (located in endoplasmic reticulum) [PMID 7988462]